A drug

Properties:
- Formula: C9H13NO. HBr
- Exact mass: 231.0259
- Mol weight: 232.12
- Source: Senegalia berlandieri (Acacia berlandieri)

Efficacy:
- Mydriatic

Targets:
- SLC6A2 (NAT1)

Pathways of the targets:
- Synaptic vesicle cycle (hsa04721)

Class:
- Neuropsychiatric agent
- DG03085  Selective norepinephrine reuptake inhibitor (NRI)

Name of this drug: Hydroxyamphetamine hydrobromide (USP)
KEGG drug D04473
Also called: Paredrine (TN)

Classification:
- Drug groups > Neuropsychiatric agent > DG03085  Selective norepinephrine reuptake inhibitor (NRI)
- Target-based classification of drugs > Transporters > Solute carrier family > SLC6 > SLC6A2 (NAT1)

Comment:
- Adrenergic (ophthalmic)

Cross-references:
- CAS: 306-21-8
- PubChem: 47206327
- LigandBox: D04473
- NIKKAJI: J2.205.706E
